MNXR166527: ribonucleoside-diphosphate reductase

Reaction: [thioredoxin]-dithiol + ADP = [thioredoxin]-disulfide + dADP + H2O
Not balanced or not checked.
EC numbers: 1.17.4.1 (ribonucleoside-diphosphate reductase)

The same reaction in each source database:
- Rhea 28034: dADP + [thioredoxin]-disulfide + H2O = [thioredoxin]-dithiol + ADP
